Curated chemical-gene interactions, Comparative Toxicogenomics Database
Organism: Mus musculus

The compound results in decreased activity of protein:
- Trpv1 (PMID 19553475)

Effects on cell and tissue processes:
- the compound inhibits the reaction [Capsaicin results in increased behavioral response to chemical pain], in Foot (PMID 31926196)
- the compound results in increased positive regulation of retinoic acid receptor signaling pathway, in Embryo, Mammalian, Fibroblasts, Cell Line (PMID 26820057)
- the compound inhibits the reaction [Reserpine results in increased response to pain], in Foot (PMID 31926196)
- the compound inhibits the reaction [Reserpine results in increased thigmotaxis], in Foot (PMID 31926196)

Compound: N-(3-methoxyphenyl)-4-chlorocinnamanilide (MeSH C477659)
